Peptidoglycan biosynthesis in Burkholderia pseudomallei (strain 1106a)

Class: Cell wall biogenesis

Member: D-alanine--D-alanine ligase, gene ddl (BURPS1106A_3548), UniProt A3NZL3, EC 6.3.2.4
  2 D-alanine + ATP = D-alanyl-D-alanine + ADP + phosphate + H(+) [RHEA:11224]
  Cofactors: Mg(2+), Mn(2+)
  Location: Cytoplasm
  Function: Cell wall formation.
  Evidence for the pathway: by sequence model
Member: Phospho-N-acetylmuramoyl-pentapeptide-transferase, gene mraY (BURPS1106A_3553), UniProt A3NZL8, EC 2.7.8.13
  UDP-N-acetyl-alpha-D-muramoyl-L-alanyl-gamma-D-glutamyl-meso-2,6-diaminopimeloyl-D-alanyl-D-alanine + di-trans,octa-cis-undecaprenyl phosphate = di-trans,octa-cis-undecaprenyl diphospho-N-acetyl-alpha-D-muramoyl-L-alanyl-D-glutamyl-meso-2,6-diaminopimeloyl-D-alanyl-D-alanine + UMP [RHEA:28386]
  Cofactors: Mg(2+)
  Location: Cell inner membrane; Multi-pass membrane protein
  Evidence for the pathway: by sequence model
Member: UDP-N-acetylenolpyruvoylglucosamine reductase, gene murB (BURPS1106A_0920), UniProt A3NS80, EC 1.3.1.98
  UDP-N-acetyl-alpha-D-muramate + NADP(+) = UDP-N-acetyl-3-O-(1-carboxyvinyl)-alpha-D-glucosamine + NADPH + H(+) [RHEA:12248]
  Cofactors: FAD
  Location: Cytoplasm
  Evidence for the pathway: by sequence model
Member: UDP-N-acetylmuramate--L-alanine ligase, gene murC (BURPS1106A_3549), UniProt A3NZL4, EC 6.3.2.8
  UDP-N-acetyl-alpha-D-muramate + L-alanine + ATP = UDP-N-acetyl-alpha-D-muramoyl-L-alanine + ADP + phosphate + H(+) [RHEA:23372]
  Location: Cytoplasm
  Evidence for the pathway: by sequence model
Member: UDP-N-acetylmuramoylalanine--D-glutamate ligase, gene murD (BURPS1106A_3552), UniProt A3NZL7, EC 6.3.2.9
  UDP-N-acetyl-alpha-D-muramoyl-L-alanine + D-glutamate + ATP = UDP-N-acetyl-alpha-D-muramoyl-L-alanyl-D-glutamate + ADP + phosphate + H(+) [RHEA:16429]
  Location: Cytoplasm
  Function: Cell wall formation. Catalyzes the addition of glutamate to the nucleotide precursor UDP-N-acetylmuramoyl-L-alanine (UMA).
  Evidence for the pathway: by sequence model
Member: UDP-N-acetylglucosamine--N-acetylmuramyl-(pentapeptide) pyrophosphoryl-undecaprenol N-acetylglucosamine transferase, gene murG (BURPS1106A_3550), UniProt A3NZL5, EC 2.4.1.227
  di-trans,octa-cis-undecaprenyl diphospho-N-acetyl-alpha-D-muramoyl-L-alanyl-D-glutamyl-meso-2,6-diaminopimeloyl-D-alanyl-D-alanine + UDP-N-acetyl-alpha-D-glucosamine = di-trans,octa-cis-undecaprenyl diphospho-[N-acetyl-alpha-D-glucosaminyl-(1->4)]-N-acetyl-alpha-D-muramoyl-L-alanyl-D-glutamyl-meso-2,6-diaminopimeloyl-D-alanyl-D-alanine + UDP + H(+) [RHEA:31227]
  Location: Cell inner membrane; Peripheral membrane protein; Cytoplasmic side
  Evidence for the pathway: by sequence model
